Pathway figure: Stimuli-induced TLR2- and NOD2- mediated signaling
Paper: Staphylococcus aureus modulation of innate immune responses through Toll-like (TLR), (NOD)-like (NLR) and C-type lectin (CLR) receptors. Fatemeh Askarian, et al. FEMS Microbiol Rev. 2018 Sep;42(5):656-671. PMC6098222, F2
Candidate Homo sapiens genes, from OCR of the figure and alias matching: TLR2, NOD2, LTA, TIRAP, MAL, MYD88, TAB1, TAB2, TRAF6

Caption: Stimuli-induced TLR2- and NOD2- mediated signaling. The TLR- (e.g. TLR2) pathway is mainly mediated through MyD88. TIRAP is a sorting adaptor used by TLR2 and TLR4. MyD88 recruits IRAKs and TRAF6 and ultimately induces pro-inflammatory responses through activation of NF-κB and AP-1. NOD- (e.g. NOD2) induced NF-κB activation is mediated through RICK by triggering the K63-type polyubiquitination of IKKβ. The cooperation between NODs and NLRPs induces inflammasome formation resulting in production of mature IL-1β. MyD88: myeloid differentiation factor-88, TIRAP: TIR associated protein, IRAK: IL-1 receptor associated kinase, TRAF: tumor necrosis factor receptor-associated factor, TAK1: growth factor-β-activated kinase-1, TAB: TAK1 binding protein 1, IKK: IkappaB kinase, MAPK: mitogen activated protein kinase, NF-κB: nuclear factor kappa B, AP-1: activator protein 1, RICK: CARD-containing serine/threonine kinase.
